APEX2 (APEX nuclease (apurinic/apyrimidinic endonuclease) 2)
Signalling relations curated in SPIKE. Organism: Homo sapiens.

Downstream: APEX2 activates (+) the regulation of SSB by AP, acting on AP [Ide 2003, PMID 12573260]
Interacts with: TRAF2 (IP) [PMID 16189514, 16713569]; NINL (Y2H) [PMID 16189514]; TRIM37 (IP) [PMID 16189514, 16713569]; HOOK2 (IP) [PMID 16189514]; PCNA (IP) [PMID 16189514]; CCDC85B (Y2H) [PMID 16189514]; CALCOCO2 (Y2H) [PMID 16189514, 17145710]; EFEMP2 (IP) [PMID 16189514, 16713569]